# CYP11B2
Type: protein
Organism: Homo sapiens
Identifier: P19099
Protein name: Cytochrome P450 11B2, mitochondrial

Curated causal relations that act on it:
metyrapone (chemical) down-regulates the activity of CYP11B2 by chemical inhibition.
  Evidence (PMID 21129965; in vitro): In an effort to develop and evaluate new classes of compounds as CYP inhibitors, we based our investigations on the structure of the well-known CYP inhibitor Metyrapone 2, which has been used for the treatment of hypercortisolism and Cushing'ssyndrome for several decades.

APEX1 (DNA repair nuclease/redox regulator APEX1) represses the expression of CYP11B2 by transcriptional regulation (indirect).
  Evidence (PMID 22652909; Homo sapiens): We conclude that APEX1 is a novel transcriptional repressor of CYP11B2 and that differential APEX1 binding at -1651 of CYP11B2 results in altered gene expression.

NR5A1 (Steroidogenic factor 1) represses the expression of CYP11B2 by transcriptional regulation (indirect).
  Evidence (PMID 21169726; Homo sapiens, NCI-H295R cell): Inhibitory SF-1 was found to decrease the sensitivity of CYP11B2 and aldosterone to Ang II stimulation, whereas a down-regulation of SF-1 enhanced basal CYP11B2 expression and aldosterone production in H295R cells.